RHEA:42012: cortisol + NAD(+) = 11beta,17alpha-dihydroxypregn-4-ene-3,20,21-trione + NADH + H(+)

Participants:
- cortisol: CHEBI:17650; formula C21H30O5, charge 0; SMILES C[C@]12CCC(=O)C=C1CC[C@@H]1[C@@H]2[C@@H](O)C[C@@]2(C)[C@H]1CC[C@]2(O)C(=O)CO
- NAD(+) [NAD(1−)]: CHEBI:57540; formula C21H26N7O14P2, charge -1; SMILES NC(=O)c1ccc[n+]([C@@H]2O[C@H](COP(=O)([O-])OP(=O)([O-])OC[C@H]3O[C@@H](n4cnc5c(N)ncnc54)[C@H](O)[C@@H]3O)[C@@H](O)[C@H]2O)c1
- 11beta,17alpha-dihydroxypregn-4-ene-3,20,21-trione [21-dehydrocortisol]: CHEBI:78595; formula C21H28O5, charge 0; SMILES C[C@]12CCC(=O)C=C1CC[C@@H]1[C@@H]2[C@@H](O)C[C@@]2(C)[C@H]1CC[C@]2(O)C(=O)C=O
- NADH [NADH(2−)]: CHEBI:57945; formula C21H27N7O14P2, charge -2; SMILES NC(=O)C1=CN([C@@H]2O[C@H](COP(=O)([O-])OP(=O)([O-])OC[C@H]3O[C@@H](n4cnc5c(N)ncnc54)[C@H](O)[C@@H]3O)[C@@H](O)[C@H]2O)C=CC1
- H(+) [hydron]: CHEBI:15378; formula H, charge 1; SMILES [H+]
Reaction SMILES (left to right): [H][C@@]12CC[C@](O)(C(=O)CO)[C@@]1(C)C[C@H](O)[C@@]1([H])[C@@]2([H])CCC2=CC(=O)CC[C@@]21C.NC(=O)C1=CC=C[N+]([C@@H]2O[C@H](COP(=O)([O-])OP(=O)([O-])OC[C@H]3O[C@@H](N4C=NC5=C4N=CN=C5N)[C@H](O)[C@@H]3O)[C@@H](O)[C@H]2O)=C1>>[H][C@@]12CC[C@](O)(C(=O)C=O)[C@@]1(C)C[C@H](O)[C@@]1([H])[C@@]2([H])CCC2=CC(=O)CC[C@@]21C.NC(=O)C1=CN([C@@H]2O[C@H](COP(=O)([O-])OP(=O)([O-])OC[C@H]3O[C@@H](N4C=NC5=C4N=CN=C5N)[C@H](O)[C@@H]3O)[C@@H](O)[C@H]2O)C=CC1.[H+]
Status: approved, chemically balanced.
Gene Ontology function: GO:0004022 alcohol dehydrogenase (NAD+) activity
Specific form of: a primary alcohol + NAD(+) = an aldehyde + NADH + H(+) (RHEA:10736)

Enzymes curated in Swiss-Prot (5 proteins, 5 organisms):
- Drosophila melanogaster (Fruit fly): scu, 3-hydroxyacyl-CoA dehydrogenase type-2 (O18404; physiological direction left-to-right; experimental; PMID:12917011)
- Homo sapiens (Human): HSD17B10, 3-hydroxyacyl-CoA dehydrogenase type-2 (Q99714; physiological direction left-to-right; experimental; PMID:12917011)
- Bos taurus (Bovine): HSD17B10, 3-hydroxyacyl-CoA dehydrogenase type-2 (O02691; physiological direction left-to-right; by similarity)
- Mus musculus (Mouse): Hsd17b10, 3-hydroxyacyl-CoA dehydrogenase type-2 (O08756; physiological direction left-to-right; by similarity)
- Rattus norvegicus (Rat): Hsd17b10, 3-hydroxyacyl-CoA dehydrogenase type-2 (O70351; physiological direction left-to-right; by similarity)

Literature: PMID:12917011
